Air Pollutants (part 2 of 72)
Homo sapiens, Comparative Toxicogenomics Database, MeSH D000393

- [Air Pollutants results in increased abundance of Ozone] which affects the expression of ACTR10 mRNA (PMID 35430440)
- [Air Pollutants results in increased abundance of Particulate Matter] which results in decreased expression of ACTR10 mRNA (PMID 37586242)
- [Air Pollutants results in increased abundance of Ozone] which affects the expression of ACTR2 mRNA (PMID 35430440)
- [Air Pollutants results in increased abundance of [Acrolein co-treated with methacrylaldehyde co-treated with alpha-pinene co-treated with Ozone]] which results in increased oxidation of ACTR3 mRNA (PMID 32699268)
- [Air Pollutants results in increased abundance of Particulate Matter] which results in decreased expression of ACTR3 mRNA (PMID 37586242)
- [Air Pollutants results in increased abundance of [Acrolein co-treated with methacrylaldehyde co-treated with alpha-pinene co-treated with Ozone]] which results in increased oxidation of ACTR8 mRNA (PMID 32699268)
- [Air Pollutants results in increased abundance of Ozone] which affects the expression of ACTR8 mRNA (PMID 35430440)
- [Air Pollutants results in increased abundance of Ozone] which affects the methylation of ACTRT2 gene (PMID 35835166)
- [Air Pollutants results in increased abundance of Particulate Matter] which results in decreased expression of ACTRT2 mRNA (PMID 38200189)
- [[Coal results in increased abundance of Smoke] which results in increased abundance of Air Pollutants] which results in increased expression of ACTRT2 mRNA (PMID 26468118)
- [Air Pollutants results in increased abundance of Particulate Matter] which results in decreased expression of ACTRT3 mRNA (PMID 37586242)
- [Air Pollutants results in increased abundance of Particulate Matter analog] which results in increased expression of ACVR1 mRNA (PMID 38156290)
- [Air Pollutants results in increased abundance of Particulate Matter] which results in decreased expression of ACVR1 mRNA (PMID 37586242)
- [Air Pollutants results in increased abundance of Particulate Matter] which results in increased expression of ACVR1 mRNA (PMID 38156290)
- [Air Pollutants results in increased abundance of Particulate Matter] which results in increased expression of ACVR2B-AS1 mRNA (PMID 37586242)
- [Air Pollutants results in increased abundance of Particulate Matter] which results in increased expression of ACY1 mRNA (PMID 37586242)
- [Smoke results in increased abundance of Air Pollutants] which results in decreased expression of ACYP1 mRNA (PMID 38245732)
- [Air Pollutants results in increased abundance of Particulate Matter] which results in decreased expression of ADA mRNA (PMID 38156290)
- [Air Pollutants results in increased abundance of Particulate Matter] which results in decreased expression of ADAM10 mRNA (PMID 38156290)
- [Smoke results in increased abundance of Air Pollutants] which results in decreased expression of ADAM10 mRNA (PMID 38245732)
- [Air Pollutants results in increased abundance of Particulate Matter] which results in decreased expression of ADAM12 mRNA (PMID 38156290)
- [Air Pollutants results in increased abundance of [Acrolein co-treated with methacrylaldehyde co-treated with alpha-pinene co-treated with Ozone]] which results in increased oxidation of ADAM15 mRNA (PMID 32699268)
- [Air Pollutants results in increased abundance of [Acrolein co-treated with methacrylaldehyde co-treated with alpha-pinene co-treated with Ozone]] which results in increased oxidation of ADAM17 mRNA (PMID 32699268)
- [Air Pollutants results in increased abundance of Ozone] which affects the expression of ADAM19 mRNA (PMID 35430440)
- [Air Pollutants results in increased abundance of Particulate Matter] which results in increased expression of ADAM28 mRNA (PMID 37586242)
- [Air Pollutants results in increased abundance of Ozone] which affects the expression of ADAM8 mRNA (PMID 35430440)
- [Air Pollutants results in increased abundance of Particulate Matter analog] which results in increased expression of ADAM8 mRNA (PMID 38156290)
- [Air Pollutants results in increased abundance of Particulate Matter] which results in increased expression of ADAM8 mRNA (PMID 37586242, 38156290)
- [Smoke results in increased abundance of Air Pollutants] which results in decreased expression of ADAM9 mRNA (PMID 38245732)
- [Air Pollutants results in increased abundance of Benzo(a)pyrene] which results in increased expression of ADAMTS1 protein (PMID 36982514)
- [Air Pollutants results in increased abundance of Particulate Matter] which results in increased expression of ADAMTS10 mRNA (PMID 37586242)
- [Air Pollutants results in increased abundance of Particulate Matter] which results in decreased expression of ADAMTS12 mRNA (PMID 38156290)
- [Air Pollutants results in increased abundance of Particulate Matter] which results in increased expression of ADAMTS13 mRNA (PMID 38156290)
- [Air Pollutants results in increased abundance of Particulate Matter analog] which affects the expression of ADAMTS15 mRNA (PMID 38156290)
- [Air Pollutants results in increased abundance of Particulate Matter] which results in decreased expression of ADAMTS15 mRNA (PMID 38156290)
- [Air Pollutants results in increased abundance of Particulate Matter] which results in decreased expression of ADAMTS2 mRNA (PMID 38156290)
- [Air Pollutants results in increased abundance of Particulate Matter] which results in decreased expression of ADAMTS3 mRNA (PMID 37586242)
- [Air Pollutants results in increased abundance of Particulate Matter] which results in decreased expression of ADAMTS5 mRNA (PMID 37586242)
- [Air Pollutants results in increased abundance of Particulate Matter] which results in decreased expression of ADAMTS6 mRNA (PMID 37586242)
- [Air Pollutants results in increased abundance of Particulate Matter analog] which results in decreased expression of ADAMTS7 mRNA (PMID 38156290)
- [Air Pollutants results in increased abundance of Particulate Matter] which results in decreased expression of ADAMTS7 mRNA (PMID 38156290)
- [Air Pollutants results in increased abundance of Particulate Matter] which results in increased expression of ADAMTS8 mRNA (PMID 37586242)
- [Air Pollutants results in increased abundance of Particulate Matter] which results in increased expression of ADAMTSL2 mRNA (PMID 37586242)
- [Air Pollutants results in increased abundance of Ozone] which affects the expression of ADAMTSL4 mRNA (PMID 35430440)
- [Air Pollutants results in increased abundance of Particulate Matter analog] which results in decreased expression of ADAMTSL4 mRNA (PMID 38156290)
- [Air Pollutants results in increased abundance of Particulate Matter] which results in decreased expression of ADAMTSL4 mRNA (PMID 38156290)
- [Air Pollutants results in increased abundance of Particulate Matter] which results in decreased expression of ADAMTSL5 mRNA (PMID 38200189)
- [Air Pollutants results in increased abundance of Particulate Matter] which results in increased expression of ADAMTSL5 mRNA (PMID 38156290)
- [Air Pollutants results in increased abundance of Ozone] which affects the expression of ADAP1 mRNA (PMID 35430440)
- [Air Pollutants results in increased abundance of [Acrolein co-treated with methacrylaldehyde co-treated with alpha-pinene co-treated with Ozone]] which results in increased expression of and results in increased oxidation of ADAR mRNA (PMID 32699268)
- [Smoke results in increased abundance of Air Pollutants] which results in increased expression of ADAT3 mRNA (PMID 38245732)
- [Air Pollutants results in increased abundance of Particulate Matter] which results in increased expression of ADCK1 mRNA (PMID 38156290)
- [Air Pollutants results in increased abundance of Particulate Matter] which results in decreased expression of ADCK2 mRNA (PMID 37586242)
- [Air Pollutants results in increased abundance of [Acrolein co-treated with methacrylaldehyde co-treated with alpha-pinene co-treated with Ozone]] which results in increased oxidation of ADCY3 mRNA (PMID 32699268)
- [Air Pollutants results in increased abundance of [Particulate Matter co-treated with Nitrogen Dioxide]] which affects the expression of ADCY3 mRNA (PMID 35091019)
- [Air Pollutants results in increased abundance of Ozone] which affects the expression of ADCY4 mRNA (PMID 35430440)
- [Air Pollutants results in increased abundance of Particulate Matter] which results in increased expression of ADCY4 mRNA (PMID 37586242)
- [Air Pollutants results in increased abundance of [Acrolein co-treated with methacrylaldehyde co-treated with alpha-pinene co-treated with Ozone]] which results in decreased expression of ADCY7 mRNA (PMID 32699268)
- [Air Pollutants results in increased abundance of Particulate Matter] which results in increased expression of ADCY7 mRNA (PMID 38156290)
- [Air Pollutants results in increased abundance of Particulate Matter] which results in increased expression of ADCY8 mRNA (PMID 37586242)
- [Air Pollutants results in increased abundance of [Acrolein co-treated with methacrylaldehyde co-treated with alpha-pinene co-treated with Ozone]] which results in decreased expression of and results in increased oxidation of ADD1 mRNA (PMID 32699268)
- [Air Pollutants results in increased abundance of Ozone] which affects the expression of ADD3 mRNA (PMID 35430440)
- [Air Pollutants results in increased abundance of Particulate Matter] which results in decreased expression of ADD3 mRNA (PMID 37586242, 38156290)
- [Smoke results in increased abundance of Air Pollutants] which results in increased expression of ADGB mRNA (PMID 38245732)
- [[Vehicle Emissions results in increased abundance of Air Pollutants] which results in increased abundance of Nitrogen Dioxide] which affects the methylation of ADGRA1 gene (PMID 38573328)
- [Air Pollutants results in increased abundance of Particulate Matter] which results in increased expression of ADGRB1 mRNA (PMID 37586242)
- [Air Pollutants results in increased abundance of Particulate Matter] which results in decreased expression of ADGRB2 mRNA (PMID 38156290)
- [Air Pollutants results in increased abundance of Ozone] which affects the expression of ADGRE1 mRNA (PMID 35430440)
- [Air Pollutants results in increased abundance of Particulate Matter analog] which results in decreased expression of ADGRE5 mRNA (PMID 38156290)
- [Air Pollutants results in increased abundance of Particulate Matter] which results in decreased expression of ADGRE5 mRNA (PMID 37586242, 38156290)
- [Air Pollutants results in increased abundance of Particulate Matter analog] which results in increased expression of ADGRF1 mRNA (PMID 38156290)
- [Air Pollutants results in increased abundance of Particulate Matter] which results in increased expression of ADGRF1 mRNA (PMID 38156290)
- [Air Pollutants results in increased abundance of Particulate Matter analog] which results in increased expression of ADGRF4 mRNA (PMID 38156290)
- [Air Pollutants results in increased abundance of Particulate Matter] which results in increased expression of ADGRF4 mRNA (PMID 38156290)
- [Air Pollutants results in increased abundance of [Acrolein co-treated with methacrylaldehyde co-treated with alpha-pinene co-treated with Ozone]] which results in decreased expression of and results in increased oxidation of ADGRG1 mRNA (PMID 32699268)
- [Air Pollutants results in increased abundance of Particulate Matter] which results in decreased expression of ADGRG2 mRNA (PMID 37586242)
- [Smoke results in increased abundance of Air Pollutants] which results in decreased expression of ADGRL1 mRNA (PMID 38245732)
- [Air Pollutants results in increased abundance of Particulate Matter] which results in increased expression of ADGRL1-AS1 mRNA (PMID 38156290)
- [Air Pollutants results in increased abundance of Particulate Matter] which results in decreased expression of ADGRL2 mRNA (PMID 38156290)
- [Air Pollutants results in increased abundance of Particulate Matter] which results in decreased expression of ADGRL4 mRNA (PMID 37586242)
- [Air Pollutants results in increased abundance of Particulate Matter] which results in decreased expression of ADH1B mRNA (PMID 38156290)
- [Smoke results in increased abundance of Air Pollutants] which results in decreased expression of ADH1C mRNA (PMID 38245732)
- [Air Pollutants results in increased abundance of Particulate Matter] which affects the expression of ADH4 mRNA (PMID 35091019)
- [Air Pollutants results in increased abundance of Particulate Matter] which results in decreased expression of ADH5 mRNA (PMID 37586242)
- [Air Pollutants results in increased abundance of Ozone] which affects the expression of ADI1 mRNA (PMID 35430440)
- [Air Pollutants results in increased abundance of Particulate Matter] which results in increased expression of ADIPOR1 mRNA (PMID 38200189)
- [[Vehicle Emissions results in increased abundance of Air Pollutants] which results in increased abundance of Particulate Matter] which results in increased expression of ADIPOR1 mRNA (PMID 29980036)
- [Air Pollutants results in increased abundance of Particulate Matter] which results in decreased expression of ADIPOR2 mRNA (PMID 37586242)
- [Smoke results in increased abundance of Air Pollutants] which results in increased expression of ADIPOR2 mRNA (PMID 38245732)
- [Air Pollutants results in increased abundance of Particulate Matter] which results in decreased expression of ADK mRNA (PMID 37586242)
- [Air Pollutants results in increased abundance of [Acrolein co-treated with methacrylaldehyde co-treated with alpha-pinene co-treated with Ozone]] which results in decreased expression of ADM mRNA (PMID 32699268)
- [Air Pollutants results in increased abundance of Particulate Matter] which results in decreased expression of ADM mRNA (PMID 36685853)
- [Air Pollutants results in increased abundance of Particulate Matter analog] which results in increased expression of ADM2 mRNA (PMID 38156290)
- [Air Pollutants results in increased abundance of Particulate Matter] which results in increased expression of ADM2 mRNA (PMID 38156290)
- [Air Pollutants results in increased abundance of [Acrolein co-treated with methacrylaldehyde co-treated with alpha-pinene co-treated with Ozone]] which results in increased oxidation of ADNP mRNA (PMID 32699268)
- [Smoke results in increased abundance of Air Pollutants] which results in decreased expression of ADNP2 mRNA (PMID 38245732)
- [Air Pollutants results in increased abundance of Particulate Matter] which results in decreased expression of ADO mRNA (PMID 37586242)
- [Air Pollutants results in increased abundance of Nitrogen Dioxide] which affects the methylation of ADORA2B gene (PMID 29935799)
- [Air Pollutants results in increased abundance of Ozone] which affects the expression of ADORA3 mRNA (PMID 35430440)
- [Air Pollutants results in increased abundance of [Acrolein co-treated with methacrylaldehyde co-treated with alpha-pinene co-treated with Ozone]] which results in increased oxidation of ADPGK mRNA (PMID 32699268)
- [Air Pollutants results in increased abundance of Particulate Matter analog] which results in increased expression of ADPRH mRNA (PMID 38156290)
- [Air Pollutants results in increased abundance of Ozone] which affects the expression of ADPRHL1 mRNA (PMID 35430440)
- [Air Pollutants results in increased abundance of Particulate Matter] which results in decreased expression of ADPRM mRNA (PMID 37586242)
- [Air Pollutants results in increased abundance of Particulate Matter] which results in increased expression of ADPRM mRNA (PMID 38156290)
- [Air Pollutants results in increased abundance of Particulate Matter] which results in decreased expression of ADPRS mRNA (PMID 37586242)
- [Air Pollutants results in increased abundance of Particulate Matter analog] which results in decreased expression of ADRA1B mRNA (PMID 38156290)
- [Air Pollutants results in increased abundance of Particulate Matter] which results in decreased expression of ADRA1B mRNA (PMID 38156290)
- [Air Pollutants results in increased abundance of Particulate Matter] which results in increased expression of ADRA2B mRNA (PMID 37586242)
- [Air Pollutants results in increased abundance of Particulate Matter] which results in increased expression of ADRA2C mRNA (PMID 37586242)
- [Air Pollutants results in increased abundance of Particulate Matter analog] which results in decreased expression of ADRB2 mRNA (PMID 38156290)
- [Air Pollutants results in increased abundance of Particulate Matter] which results in decreased expression of ADRB2 mRNA (PMID 38156290)
- [Air Pollutants results in increased abundance of Particulate Matter] which results in decreased expression of ADSL mRNA (PMID 37586242)
- [Air Pollutants results in increased abundance of Particulate Matter analog] which results in increased expression of ADTRP mRNA (PMID 38156290)
- [Air Pollutants results in increased abundance of Particulate Matter] which results in increased expression of ADTRP mRNA (PMID 38156290)
- [Air Pollutants results in increased abundance of Particulate Matter] which results in decreased expression of AEBP2 mRNA (PMID 37586242)
- [Air Pollutants results in increased abundance of [Acrolein co-treated with methacrylaldehyde co-treated with alpha-pinene co-treated with Ozone]] which results in increased oxidation of AEN mRNA (PMID 32699268)
- [Air Pollutants results in increased abundance of Particulate Matter analog] which results in increased expression of AEN mRNA (PMID 38156290)
- [Air Pollutants results in increased abundance of Particulate Matter] which results in increased expression of AEN mRNA (PMID 38156290)
- [Air Pollutants results in increased abundance of Particulate Matter] which results in decreased expression of AFAP1 mRNA (PMID 37586242, 38156290)
- [Air Pollutants results in increased abundance of [Acrolein co-treated with methacrylaldehyde co-treated with alpha-pinene co-treated with Ozone]] which results in increased oxidation of AFDN mRNA (PMID 32699268)
- [Air Pollutants results in increased abundance of Particulate Matter] which results in increased expression of AFDN mRNA (PMID 37586242)
- [Air Pollutants results in increased abundance of [Acrolein co-treated with methacrylaldehyde co-treated with alpha-pinene co-treated with Ozone]] which results in increased oxidation of AFF1 mRNA (PMID 32699268)
- [Air Pollutants results in increased abundance of Particulate Matter] which results in increased expression of AFF1 mRNA (PMID 37586242)
- [Air Pollutants results in increased abundance of Ozone] which affects the expression of AFF2 mRNA (PMID 35430440)
- [Air Pollutants results in increased abundance of Particulate Matter] which results in increased expression of AFF3 mRNA (PMID 37586242)
- [Air Pollutants results in increased abundance of [Acrolein co-treated with methacrylaldehyde co-treated with alpha-pinene co-treated with Ozone]] which results in increased oxidation of AFF4 mRNA (PMID 32699268)
- [Air Pollutants results in increased abundance of Particulate Matter] which results in increased expression of AFF4 mRNA (PMID 37586242)
- [Air Pollutants results in increased abundance of Particulate Matter] which results in decreased expression of AFG3L2 mRNA (PMID 37586242)
- [Smoke results in increased abundance of Air Pollutants] which results in decreased expression of AFG3L2 mRNA (PMID 38245732)
- [Air Pollutants results in increased abundance of Particulate Matter] which results in decreased expression of AGA mRNA (PMID 37586242)
- [Air Pollutants results in increased abundance of Ozone] which affects the expression of AGAP2 mRNA (PMID 35430440)
- [Air Pollutants results in increased abundance of Particulate Matter] which results in increased expression of AGAP2 mRNA (PMID 37586242)
- [Smoke results in increased abundance of Air Pollutants] which results in increased expression of AGBL2 mRNA (PMID 38245732)
- [Air Pollutants results in increased abundance of [Acrolein co-treated with methacrylaldehyde co-treated with alpha-pinene co-treated with Ozone]] which results in increased oxidation of AGBL5 mRNA (PMID 32699268)
- [Air Pollutants results in increased abundance of Ozone] which affects the expression of AGER mRNA (PMID 35430440)
- [Air Pollutants results in increased abundance of Particulate Matter] which results in increased expression of AGER mRNA (PMID 37586242)
- [Air Pollutants results in increased abundance of Particulate Matter] which results in decreased expression of AGGF1 mRNA (PMID 37586242)
- [Air Pollutants results in increased abundance of [Acrolein co-treated with methacrylaldehyde co-treated with alpha-pinene co-treated with Ozone]] which results in decreased expression of AGL mRNA (PMID 32699268)
- [Air Pollutants results in increased abundance of Particulate Matter] which results in decreased expression of AGL mRNA (PMID 37586242)
- [Air Pollutants results in increased abundance of Particulate Matter] which results in increased expression of AGMAT mRNA (PMID 38156290)
- AGO1 gene SNP affects the susceptibility to Air Pollutants (PMID 26724585)
- [Air Pollutants results in increased abundance of [Acrolein co-treated with methacrylaldehyde co-treated with alpha-pinene co-treated with Ozone]] which results in decreased expression of AGO2 mRNA (PMID 32699268)
- [Air Pollutants results in increased abundance of Ozone] which affects the expression of AGO2 mRNA (PMID 35430440)
- [Air Pollutants results in increased abundance of Ozone] which affects the expression of AGO4 mRNA (PMID 35430440)
- [Smoke results in increased abundance of Air Pollutants] which results in increased expression of AGPAT2 mRNA (PMID 38245732)
- [Air Pollutants results in increased abundance of [Acrolein co-treated with methacrylaldehyde co-treated with alpha-pinene co-treated with Ozone]] which results in decreased expression of AGPAT3 mRNA (PMID 32699268)
- [Air Pollutants results in increased abundance of Particulate Matter] which results in decreased expression of AGPAT5 mRNA (PMID 37586242)
- [Air Pollutants results in increased abundance of Particulate Matter] which results in decreased expression of AGPS mRNA (PMID 37586242)
- [Air Pollutants results in increased abundance of Particulate Matter analog] which results in decreased expression of AGR2 mRNA (PMID 38156290)
- [Air Pollutants results in increased abundance of Particulate Matter] which results in increased expression of AGR2 mRNA (PMID 38156290)
- [Air Pollutants results in increased abundance of Particulate Matter] which results in increased expression of AGR3 mRNA (PMID 37586242)
- [Smoke results in increased abundance of Air Pollutants] which results in increased expression of AGR3 mRNA (PMID 38245732)
- [Air Pollutants results in increased abundance of [Acrolein co-treated with methacrylaldehyde co-treated with alpha-pinene co-treated with Ozone]] which results in increased oxidation of AGRN mRNA (PMID 32699268)
- [Air Pollutants results in increased abundance of Particulate Matter analog] which results in decreased expression of AGRN mRNA (PMID 38156290)
- [Air Pollutants results in increased abundance of Particulate Matter] which results in increased expression of AGRN mRNA (PMID 37586242)
- [Air Pollutants results in increased abundance of [Acrolein co-treated with methacrylaldehyde co-treated with alpha-pinene co-treated with Ozone]] which results in decreased expression of AHCTF1 mRNA (PMID 32699268)
- [Air Pollutants results in increased abundance of Nitrogen Oxides] which affects the expression of AHCYL2 mRNA (PMID 28151741)
- [Air Pollutants results in increased abundance of Nitrogen Oxides] which results in increased methylation of AHCYL2 gene (PMID 28151741)
- [Air Pollutants results in increased abundance of Ozone] which affects the expression of AHCYL2 mRNA (PMID 35430440)
- [Air Pollutants results in increased abundance of Particulate Matter] which results in decreased expression of AHDC1 mRNA (PMID 38156290)
- [Air Pollutants results in increased abundance of Particulate Matter] which results in increased expression of AHDC1 mRNA (PMID 37586242)
- [Air Pollutants results in increased abundance of [Acrolein co-treated with methacrylaldehyde co-treated with alpha-pinene co-treated with Ozone]] which results in decreased expression of AHNAK mRNA (PMID 32699268)
- [Air Pollutants results in increased abundance of Particulate Matter analog] which results in decreased expression of AHNAK mRNA (PMID 38156290)
- [Air Pollutants results in increased abundance of Particulate Matter] which results in decreased expression of AHNAK mRNA (PMID 38156290)
- [Air Pollutants results in increased abundance of Particulate Matter] which results in increased expression of AHNAK mRNA (PMID 37586242)
- [Air Pollutants results in increased abundance of [Acrolein co-treated with methacrylaldehyde co-treated with alpha-pinene co-treated with Ozone]] which results in decreased expression of AHNAK2 mRNA (PMID 32699268)
- [Air Pollutants results in increased abundance of Particulate Matter analog] which results in decreased expression of AHNAK2 mRNA (PMID 38156290)
- [Air Pollutants results in increased abundance of Particulate Matter] which results in decreased expression of AHNAK2 mRNA (PMID 38156290)
- AHR gene mutant form promotes the reaction [ethyl 6-(N-(2-chloro-4-fluorophenyl)sulfamoyl)cyclohex-1-ene-1-carboxylate inhibits the reaction [[[Air Pollutants results in increased abundance of Particulate Matter] which results in increased abundance of Polycyclic Aromatic Hydrocarbons] which results in increased expression of IL33 mRNA]] (PMID 35527008)
- [Air Pollutants results in increased abundance of Particulate Matter analog] which results in decreased expression of AHR mRNA (PMID 38156290)
- [Air Pollutants results in increased abundance of Particulate Matter] which results in decreased expression of AHR mRNA (PMID 29843032, 37586242, 38156290)
- [Air Pollutants results in increased abundance of Particulate Matter] which results in increased expression of AHR mRNA (PMID 38950846)
- [Air Pollutants results in increased abundance of Sulfur Dioxide] which results in decreased expression of AHR mRNA (PMID 32248990)
- [Smoke results in increased abundance of Air Pollutants] which results in decreased expression of AHR mRNA (PMID 38245732)
- [Air Pollutants results in increased abundance of Particulate Matter] which results in decreased methylation of AHRR gene (PMID 31060609)
- [Smoke results in increased abundance of Air Pollutants] which results in increased expression of AHSA1 mRNA (PMID 38245732)
- [Air Pollutants results in increased abundance of Particulate Matter] which results in decreased expression of AIDA mRNA (PMID 37586242)
- [Air Pollutants results in increased abundance of [Acrolein co-treated with methacrylaldehyde co-treated with alpha-pinene co-treated with Ozone]] which results in increased oxidation of AIFM1 mRNA (PMID 32699268)
- [Air Pollutants results in increased abundance of Particulate Matter analog] which results in increased expression of AIFM2 mRNA (PMID 38156290)
- [Air Pollutants results in increased abundance of Particulate Matter] which results in increased expression of AIFM2 mRNA (PMID 38156290)
- [Air Pollutants results in increased abundance of Ozone] which affects the expression of AIFM3 mRNA (PMID 35430440)
- [Air Pollutants results in increased abundance of Ozone] which affects the expression of AIMP1 mRNA (PMID 35430440)
- [Air Pollutants results in increased abundance of Particulate Matter] which results in decreased expression of AIMP1 mRNA (PMID 37586242)
- [Air Pollutants results in increased abundance of Particulate Matter] which results in decreased expression of AIMP2 mRNA (PMID 37586242)
- [Air Pollutants results in increased abundance of [Acrolein co-treated with methacrylaldehyde co-treated with alpha-pinene co-treated with Ozone]] which results in decreased expression of and results in increased oxidation of AIRIM mRNA (PMID 32699268)
- [Air Pollutants results in increased abundance of Particulate Matter] which results in decreased expression of AIRIM mRNA (PMID 37586242)
- [Air Pollutants results in increased abundance of Particulate Matter] which results in increased expression of AIRIM mRNA (PMID 38156290)
- [Air Pollutants results in increased abundance of Particulate Matter] which results in increased expression of AJM1 mRNA (PMID 37586242)
- [Air Pollutants results in increased abundance of Particulate Matter] which results in decreased expression of AJUBA mRNA (PMID 37586242, 38156290)
- [Air Pollutants results in increased abundance of Ozone] which affects the expression of AK2 mRNA (PMID 35430440)
- [Air Pollutants results in increased abundance of [Acrolein co-treated with methacrylaldehyde co-treated with alpha-pinene co-treated with Ozone]] which results in increased oxidation of AK3 mRNA (PMID 32699268)
- [Air Pollutants results in increased abundance of Particulate Matter] which results in decreased expression of AK3 mRNA (PMID 37586242)
- [Smoke results in increased abundance of Air Pollutants] which results in decreased expression of AK3 mRNA (PMID 38245732)
- [[Vehicle Emissions results in increased abundance of Air Pollutants] which results in increased abundance of Particulate Matter] which results in increased expression of AK3 mRNA (PMID 29980036)
- [Air Pollutants results in increased abundance of Particulate Matter analog] which results in decreased expression of AK4 mRNA (PMID 38156290)
- [Air Pollutants results in increased abundance of Particulate Matter] which results in decreased expression of AK4 mRNA (PMID 38156290)
- [Smoke results in increased abundance of Air Pollutants] which results in increased expression of AK7 mRNA (PMID 38245732)
- [Smoke results in increased abundance of Air Pollutants] which results in increased expression of AK8 mRNA (PMID 38245732)
- [Smoke results in increased abundance of Air Pollutants] which results in increased expression of AK9 mRNA (PMID 38245732)
